Polypeptide chain elongation in Desulfovibrio desulfuricans (strain ATCC 27774 / DSM 6949 / MB)

Class: Protein biosynthesis

Member: Elongation factor P, gene efp (Ddes_1204), UniProt B8J031
  Location: Cytoplasm
  Function: Involved in peptide bond synthesis. Stimulates efficient translation and peptide-bond synthesis on native or reconstituted 70S ribosomes in vitro. Probably functions indirectly by altering the affinity of the ribosome for aminoacyl-tRNA, thus increasing their reactivity as acceptors for peptidyl transferase.
  Evidence for the pathway: by sequence model
